Organism: Oenococcus oeni (strain ATCC BAA-331 / PSU-1)

Sub-pathway: (S)-dihydroorotate from bicarbonate
Step 1 of 3: Carbamoyl phosphate synthase large chain, gene carB (OEOE_0261), UniProt Q04H29, EC 6.3.4.16, 6.3.5.5
  hydrogencarbonate + L-glutamine + 2 ATP + H2O = carbamoyl phosphate + L-glutamate + 2 ADP + phosphate + 2 H(+) [RHEA:18633]
  hydrogencarbonate + NH4(+) + 2 ATP = carbamoyl phosphate + 2 ADP + phosphate + 2 H(+) [RHEA:18029]
  Cofactors: Mg(2+), Mn(2+)
  Evidence for the pathway: by sequence model
Step 2 of 3: Aspartate carbamoyltransferase catalytic subunit, gene pyrB (OEOE_0258), UniProt Q04H32, EC 2.1.3.2
  carbamoyl phosphate + L-aspartate = N-carbamoyl-L-aspartate + phosphate + H(+) [RHEA:20013]
  Function: Catalyzes the condensation of carbamoyl phosphate and aspartate to form carbamoyl aspartate and inorganic phosphate, the committed step in the de novo pyrimidine nucleotide biosynthesis pathway.
  Evidence for the pathway: by sequence model

Sub-pathway: UMP from orotate
Step 2 of 2: Orotidine 5'-phosphate decarboxylase, gene pyrF (OEOE_0262), UniProt Q04H28, EC 4.1.1.23
  orotidine 5'-phosphate + H(+) = UMP + CO2 [RHEA:11596]
  Function: Catalyzes the decarboxylation of orotidine 5'-monophosphate (OMP) to uridine 5'-monophosphate (UMP).
  Evidence for the pathway: by sequence model

Pathway: UMP biosynthesis via de novo pathway (pyrimidine metabolism) in Oenococcus oeni (strain ATCC BAA-331 / PSU-1).
